SNX6: innate immunity interactions
Curated in InnateDB. Organism: Homo sapiens.

TPT1 and SNX6 physically associate with ATP1A1 (physical association). anti bait coimmunoprecipitation, epithelial cell, cervical cancer cell line, PMID 16730713